Pathway figure: Hematopoietic differentiation-associated host-virus interactions regulating latency and reactivation
Paper: Cytomegalovirus latency—the sum of subtleties. Meaghan H. Hancock, et al. J Virol. 2025 Aug;99(8). PMC12363206, F2
Automatic matches of the figure's words to Homo sapiens gene names (unchecked): EGFR, EGR1, RHOA, EPHA2, USP1, IFI16, MORC3, CTNNB1

Caption: Hematopoietic differentiation-associated host-virus interactions regulating latency and reactivation. HCMV latency and reactivation are tied to hematopoietic differentiation and corresponding changes in chromatinization of the viral genomes and patterns of viral gene expression (gray gradients). HCMV latency and reactivation decisions are modulated by the integration of diverse cellular information through a series of complex virus-host interactions, which are remarkably defined by hematopoietic differentiation. While this figure is not intended to be comprehensive, we represent key host pathways with gradients to reflect their general regulation through hematopoietic differentiation. Viral proteins (spheres) and miRNAs (blue boxes) and their proposed modulation of these pathways and impact infection outcomes—latency or reactivation—are shown. Some of these interactions are known to influence hematopoietic differentiation, particularly in the case of US28 and viral miRNAs, which target major signaling pathways important to stress responses and cellular differentiation. The EGFR→AKT→PI3K and related-Rho and MAPK signaling axis is important in regulating latency/reactivation decisions (red gradients). These pathways are regulated by US28, UL138, and UL135, as well as v-miRNAs. Type-1 IFN signaling and expression of ISGs are also thought to promote a latent state and can be regulated by US28 and UL138. In the case of UL136, a determinant important for reactivation, its levels are regulated by the IDOL host E3 ubiquitin ligase, which is regulated by LXR signaling through differentiation (orange gradient). High levels of IDOL present in undifferentiated hematopoietic cells maintain low levels of UL136p33 for latency, and loss of IDOL with differentiation allows UL136p33 to accumulate and drive increased IE gene expression and virus reactivation. LUNA desumoylates MORC3 (purple gradient), which represses IE and stimulates UL138 gene expression (46, 47). UL8 interacts and stabilizes components of the Wnt/β-catenin pathway for reactivation (green gradient). Finally, expression of the host transcription factor FOXO3 is increased with differentiation (blue gradient) and is important for activation of alternative intronic promoters regulating IE expression. FOXO3 is maintained at low levels during latency by UL7 and v-miRNAs. Most interactions on the side of reactivation directly or indirectly contribute to increased activation of IE genes. Much remains to be understood about the coordination of and interplay between these host pathways and viral regulators. US28 is particularly complex, and some phenotypes have been defined in CD34+ cells (solid sphere outline) or monocytes (indicated by dashed sphere outline), which we have tried to differentiate
